Disorders in ketolysis
Organism: Homo sapiens. WikiPathways WP5195.
Classified as: succinyl-CoA:3-oxoacid transferase deficiency pathway; ketone bodies degradation pathway; classic metabolic pathway; beta-ketothiolase deficiency; cholesterol biosynthetic pathway

The disorders of Ketolysis pathway described the molecular mechanism utilized under starvation or fasting conditions. 
This pathway was inspired by Chapter 23 of the book of Blau, edition 4 (ISBN 3642403360 (978-3642403361)), Figure 23.3. 
For the ketone body pathway see: WP5175

How the pathway is wired:
- Acetoacetate [mitochondrial matrix] <=> Acetoacetyl-CoA [mitochondrial matrix] (also taking part, side not shown in the drawing: Succinate [mitochondrial matrix], Succinyl-CoA [mitochondrial matrix]; catalysed by SCOT1 (OXCT1) [mitochondrial matrix]; linked disease: Succinyl-CoA:3-oxoacid CoA transferase deficiency; Rhea 25483; PMID 9380443)
- Acetoacetate [mitochondrial matrix] <=> 3-hydroxybutyric acid [mitochondrial matrix] (catalysed by BDH1 [mitochondrial matrix]; Rhea 20524)
- Acetoacetyl-CoA [mitochondrial matrix] + HSCoA [mitochondrial matrix] <=> Acetyl-CoA [mitochondrial matrix] (catalysed by MAT (ACAT1) [mitochondrial matrix]; linked disease: Methylacetoacetyl-CoA thiolase deficiency; Rhea 21039)
- Acetyl-CoA [mitochondrial matrix] is converted to Acetoacetyl-CoA [mitochondrial matrix] (catalysed by CT (ACAT2) [mitochondrial matrix]; linked disease: Cytosolic acetoacetyl-CoA thiolase deficiency; Rhea 21037)
- Acetoacetyl-CoA [mitochondrial matrix] + Acetyl-CoA [mitochondrial matrix] is converted to HMG-CoA [mitochondrial matrix] (catalysed by HMCS1 (HMGCS1) [mitochondrial matrix]; Rhea 24406)
- HMG-CoA [mitochondrial matrix] leads to [Cholesterol synthesis] (dashed line)
- HMG-CoA [mitochondrial matrix] leads to [Cholesterol synthesis disorders] (dashed line)

Members (5): ACAT1, HMGCS1, BDH1, OXCT1, ACAT2

Compounds: HSCoA (CHEBI:15346), Succinyl-CoA (CHEBI:15380), Succinate (CHEBI:30031), Acetyl-CoA (HMDB0001206), HMG-CoA (CHEBI:15467), Acetoacetate (CHEBI:13705), 3-hydroxybutyric acid (ChEBI 20067), Acetoacetyl-CoA (HMDB0001484)

Linked pathways: Cholesterol synthesis; Cholesterol synthesis disorders
Diagram labels: Cytosol; Legend; Disease; Metabolite; Protein; Pathway; Mitochondrial matrix; Multistep process
Notes on components:
- HMG-CoA: referred to as β-Hydroxy-β-methylglutaryl-CoA in the book by Blau et al.
- MAT (ACAT1): AKA Acetyl-CoA acetyltransferase
- CT (ACAT2): AKA Acetyl-CoA acetyltransferase
References:
- Fukao T et al. (1997) Enzymes of ketone body utilization in human tissues: protein and messenger RNA levels of succinyl-coenzyme A (CoA):3-ketoacid CoA transferase and mitochondrial and cytosolic acetoacetyl-CoA thiolases. Pediatr Res. PMID 9380443
- Blau, Nenad et al. (2014) Physician's Guide to the Diagnosis, Treatment, and Follow-Up of Inherited Metabolic Diseases ISBN: 978-3-642-40337-8.
- AMM, Morris (2012) Inborn metabolic diseases ISBN: 978-3-642-15720-2.